Ortholog: alpha-onocerin synthase
KEGG ortholog K22965
Symbol: LCD
EC: 5.4.99.66

Functional classification:
KEGG Orthology (KO) > Not Included in Pathway or Brite > Unclassified: metabolism > Enzymes with EC numbers
Enzymes > 5. Isomerases > 5.4  Intramolecular transferases > 5.4.99  Transferring other groups > 5.4.99.66  alpha-onocerin synthase

References:
Araki T et al. Onocerin Biosynthesis Requires Two Highly Dedicated Triterpene Cyclases in a Fern Lycopodium clavatum. Chembiochem 17:288-90 (2016) PMID:26663356
